NAMPTP1 (Homo sapiens): relations recorded in Comparative Toxicogenomics Database

NAMPTP1 is affected by S-(1,2-dichlorovinyl)-L-cysteine [PMID 35811015]; aristolochic acid A [PMID 33212167]; lipopolysaccharide [PMID 35811015]; methylparaben [PMID 31745603].